candesartan + UDP-alpha-D-glucuronate = candesartan O-beta-D-glucuronoside + UDP
Rhea reaction RHEA:63724

Left side:
- candesartan [candesartan(2−)]: CHEBI:149509; formula C24H18N6O3, charge -2; SMILES CCOc1nc2cccc(C(=O)[O-])c2n1Cc1ccc(-c2ccccc2-c2nnn[n-]2)cc1
- UDP-alpha-D-glucuronate [UDP-α-D-glucuronate(3−)]: CHEBI:58052; formula C15H19N2O18P2, charge -3; SMILES O=C([O-])[C@H]1O[C@H](OP(=O)([O-])OP(=O)([O-])OC[C@H]2O[C@@H](n3ccc(=O)[nH]c3=O)[C@H](O)[C@@H]2O)[C@H](O)[C@@H](O)[C@@H]1O
Right side:
- candesartan O-beta-D-glucuronoside [candesartan O-β-D-glucuronoside(2−)]: CHEBI:149522; formula C30H26N6O9, charge -2; SMILES CCOc1nc2cccc(C(=O)O[C@@H]3O[C@H](C(=O)[O-])[C@@H](O)[C@H](O)[C@H]3O)c2n1Cc1ccc(-c2ccccc2-c2nnn[n-]2)cc1
- UDP [UDP(3−)]: CHEBI:58223; formula C9H11N2O12P2, charge -3; SMILES O=c1ccn([C@@H]2O[C@H](COP(=O)([O-])OP(=O)([O-])[O-])[C@@H](O)[C@H]2O)c(=O)[nH]1
Reaction SMILES (left to right): CCO/C1=N/C2=CC=CC(C(=O)[O-])=C2N1CC1=CC=C(C2=C(C3=NN=N[N-]3)C=CC=C2)C=C1.O=C1C=CN([C@@H]2O[C@H](COP(=O)([O-])OP(=O)([O-])O[C@H]3O[C@H](C(=O)[O-])[C@@H](O)[C@H](O)[C@H]3O)[C@@H](O)[C@H]2O)C(=O)N1>>CCO/C1=N/C2=CC=CC(C(=O)O[C@@H]3O[C@H](C(=O)[O-])[C@@H](O)[C@H](O)[C@H]3O)=C2N1CC1=CC=C(C2=C(C3=NN=N[N-]3)C=CC=C2)C=C1.O=C1C=CN([C@@H]2O[C@H](COP(=O)([O-])OP(=O)([O-])[O-])[C@@H](O)[C@H]2O)C(=O)N1
Status: approved, chemically balanced.
Gene Ontology function: GO:0015020 glucuronosyltransferase activity
Specific form of: alcohol glucuronate acceptor + UDP-alpha-D-glucuronate = a beta-D-glucuronoside + UDP + H(+) (RHEA:63692)

Enzymes curated in Swiss-Prot (10 proteins, 3 organisms):
- Homo sapiens (Human): UGT1A9, UDP-glucuronosyltransferase 1A9 (O60656; physiological direction left-to-right; experimental; PMID:18674515); UGT2B7, UDP-glucuronosyltransferase 2B7 (P16662; physiological direction left-to-right; experimental; PMID:18674515); UGT1A7, UDP-glucuronosyltransferase 1A7 (Q9HAW7; physiological direction left-to-right; experimental; PMID:18674515); UGT1A10, UDP-glucuronosyltransferase 1A10 (Q9HAW8; physiological direction left-to-right; experimental; PMID:18674515); UGT1A8, UDP-glucuronosyltransferase 1A8 (Q9HAW9; physiological direction left-to-right; experimental; PMID:18674515)
- Mus musculus (Mouse): Ugt1a9, UDP-glucuronosyltransferase 1A9 (Q62452; physiological direction left-to-right; by similarity); Ugt1a7, UDP-glucuronosyltransferase 1A7 (Q6ZQM8; physiological direction left-to-right; by similarity)
- Rattus norvegicus (Rat): Ugt2b7, UDP-glucuronosyltransferase 2B7 (Q62789; physiological direction left-to-right; by similarity); Ugt1a7, UDP-glucuronosyltransferase 1A7 (Q64633; physiological direction left-to-right; by similarity); Ugt1a8, UDP-glucuronosyltransferase 1A8 (Q64634; physiological direction left-to-right; by similarity)

Literature: PMID:18674515
